chlorophyll chlorophyllidohydrolase
KEGG reaction R09068

[Equation]
Chlorophyll b + H2O <=> Chlorophyllide b + Phytol

[Compounds]
- H2O (C00001, H2O)
- Phytol (C01389, C20H40O)
- Chlorophyll b (C05307, C55H70MgN4O6)
- Chlorophyllide b (C16541, C35H32MgN4O6)

[Substrate-product pairs]
- Chlorophyll b / Chlorophyllide b (RC00020)
- Phytol / Chlorophyll b (RC00041)

[Pathways]
- Porphyrin metabolism (map00860)
- Metabolic pathways (map01100)
- Biosynthesis of secondary metabolites (map01110)

[Enzymes]
- chlorophyllase (EC 3.1.1.14)

[Orthologs]
- chlorophyllase (K08099): Arabidopsis CLH1, CLH2
